TRNA-queuosine biosynthesis in Pseudomonas putida (strain W619)

Class: tRNA modification

Member: S-adenosylmethionine:tRNA ribosyltransferase-isomerase, gene queA (PputW619_4346), UniProt B1JDS3, EC 2.4.99.17
  7-aminomethyl-7-carbaguanosine(34) in tRNA + S-adenosyl-L-methionine = epoxyqueuosine(34) in tRNA + adenine + L-methionine + 2 H(+) [RHEA:32155]
  Location: Cytoplasm
  Function: Transfers and isomerizes the ribose moiety from AdoMet to the 7-aminomethyl group of 7-deazaguanine (preQ1-tRNA) to give epoxyqueuosine (oQ-tRNA).
  Evidence for the pathway: by sequence model
Member: NADPH-dependent 7-cyano-7-deazaguanine reductase, gene queF (PputW619_1677), UniProt B1J615, EC 1.7.1.13
  7-aminomethyl-7-carbaguanine + 2 NADP(+) = 7-cyano-7-carbaguanine + 2 NADPH + 3 H(+) [RHEA:13409]
  Location: Cytoplasm
  Function: Catalyzes the NADPH-dependent reduction of 7-cyano-7-deazaguanine (preQ0) to 7-aminomethyl-7-deazaguanine (preQ1).
  Evidence for the pathway: by sequence model
